Organism: Homo sapiens
Source: Almen2009, functional category of intercellular communication
Parent category: ion channel

Members (2):
TMEM63B, TMEM63C

Category: tmem63 osmosensitive cation